H2al1a (MGI:MGI:3714114)
Organism: Mus musculus
Type: Gene Ontology causal activity model

Annotated activities:
- H2al1a acts causally upstream of or within chromosome organization [direct assay: PMID 17261847]
- H2al1a has protein binding; input H2bc1 [physical interaction: PMID 17261847]
Other statements:
- H2al1a (located in nucleus (part of spermatid)) [direct assay: PMID 17261847]
- H2al1a (located in pericentric heterochromatin) [direct assay: PMID 17261847]
- H2al1a (part of obsolete DNA packaging complex (part of spermatid)) [direct assay: PMID 17261847]